Carbamoyl phosphate + ATP + H2O <=> Diphosphate + O-Carbamoyladenylate + Orthophosphate
KEGG reaction R10541

[Equation]
Carbamoyl phosphate + ATP + H2O <=> Diphosphate + O-Carbamoyladenylate + Orthophosphate

[Compounds]
H2O (C00001, H2O)
ATP (C00002, C10H16N5O13P3)
Orthophosphate (C00009, H3PO4)
Diphosphate (C00013, H4P2O7)
Carbamoyl phosphate (C00169, CH4NO5P)
O-Carbamoyladenylate (C20684, C11H15N6O8P)

[Enzymes]
nebramycin 5' synthase (EC 6.1.2.2)

[Cross-references]
RHEA: 36378
